MNXR131396: reaction in the MetaNetX namespace

Reaction: 1-β -Arabinofuranosyladenine monophosphate (MNXM165468) + tryptamine (MNXM806) = [2-(3-Indolyl)-1-ethyl]phosphoramidic acid 5'-(1-β-arabinofuranosyl)adenine ester (MNXM166732) + H2O (WATER)
Not balanced or not checked.
EC numbers: 3

The same reaction in each source database:
- SABIO-RK 12592: H2O + [2-(3-Indolyl)-1-ethyl]phosphoramidic acid 5'-(1-β-arabinofuranosyl)adenine ester = Tryptamine + 1-β -Arabinofuranosyladenine monophosphate
